Type: peptide

Targets:
Y1 receptor [Npy1r] (agonist, full agonist; pKi 7.9; rat; PMID 9145427)
Y4 receptor [Npy4r] (agonist, full agonist; pKi 10.2-10.7; rat; PMID 9145427, 9210181)
Y4 receptor [NPY4R] (agonist, full agonist; pIC50 8.6; human; PMID 8643460)

Ligand: pancreatic polypeptide